Pathway figure: Regulation network of circRNAs in cancer
Paper: Circular RNA: new star, new hope in cancer. Zikang Zhang, et al. BMC Cancer. 2018;18:834. PMC6102867, F2
Text mining of the figure suggests these Homo sapiens genes: AR, EZH2, CCNE1, EGFR, ITCH, CTNNB1, CDK2, FOXO3, CDC42, VEGFA, FMNL2, MIR558, E2F5, CDK6, STAT3, JAK1, LATS1, BIRC3

Caption: Regulation network of circRNAs in cancer. CircRNA can act as sponge of miRNA or combine with protein to indirectly regulate gene expression in cancer. Circ-Foxo3, circDOCK and circUBAP2 are involved in regulating apoptosis in cancer. CircMTO1, circ100284, hsa_circ_0013958 and circTCF25 can regulate cell cycle through indirectly regulating cell cycle proteins in cancer. CiRS-7, circITCH, ciR-MYLK, circ-TTBK2 and circ_0009910 are involved in cell proliferation partly through PI3K/AKT pathway, Wnt/β-catenin pathway VEGFA/VEGFR2 pathway and JAK1/STAT3 pathway, respectively. CircHIAT1, circLARP4 and circHIPK3 are involved in invasion or metastasis through indirectly regulating CDC42, LATS1, and Heparanase in cancer, respectively. Different colores indicate different types of molecules: orange represents circRNA, pink represents miRNA, blue represents coding gene, gray represents signaling pathway
